rtn4rl2b (ZFIN:ZDB-GENE-040310-2)
Organism: Danio rerio
Type: Gene Ontology causal activity model

Annotated activities:
- rtn4rl2b has protein binding; input rtn4a [PMID 24466042]